Relations of Homo sapiens MIR219B in Comparative Toxicogenomics Database, through Pathway Commons

MIR219B is affected by bisphenol A [PMID 31601247].